Organism: Rattus norvegicus
Assembly: Heterotetramer

Components:
heme (CHEBI:30413), 4 copies
Hba1 (Hemoglobin subunit alpha-1/2, UniProt P01946), 2 copies
Hbb-b1 (Hemoglobin subunit beta-1, UniProt P02091), 2 copies

PDB structures: 3HF4
Evidence: physical interaction evidence used in manual assertion (ECO:0000353); wwpdb:3DHT
References: PMID 16765986, PMID 33830076, PMID 7518430, PMID 8292032

Complex: Hemoglobin HbA complex, variant HBB1
Complex Portal accession: CPX-2925
Also called: HBA-HBB1 complex; adult hemoglobin HbA complex variant 1

Adult hemoglobin A (HbA) is located within erythrocytes and is involved in oxygen transport from the lung to the various peripheral tissues.

Properties: Heterotetramer of two alpha chains and two beta chains. Each chain has a heme b group attached to it containing either an Fe2+ or Fe3+ ion. Oxygen only binds to Fe2+ ions, not Fe3+ ions. While CO2 and protons bind directly to the protein chains and therefore do not directly compete with oxygen binding to the heme b groups both molecules have major allosteric effects on oxygen binding.

Gene Ontology: carbon dioxide transport (GO:0015670); oxygen transport (GO:0015671); nitric oxide transport (GO:0030185); hemoglobin complex (GO:0005833); oxygen carrier activity (GO:0005344); nitric oxide binding (GO:0070026); carbon dioxide binding (GO:1902670); oxygen binding (GO:0019825)